Functional roles, each with the reactions it catalyses.

Glutamate 5-kinase (EC 2.7.2.11)
  ATP + L-Glutamate <=> ADP + L-Glutamyl 5-phosphate (rxn00179)
Gamma-glutamyl phosphate reductase (EC 1.2.1.41)
  NADP + Phosphate + L-Glutamate5-semialdehyde <=> NADPH + H+ + L-Glutamyl 5-phosphate (rxn02373)
NADP-specific glutamate dehydrogenase (EC 1.4.1.4)
  H2O + NADP + L-Glutamate <=> NADPH + NH3 + 2-Oxoglutarate + H+ (rxn00184)
Pyrroline-5-carboxylate reductase (EC 1.5.1.2)
  NADH + 2 H+ + 1-Pyrroline-5-carboxylate => NAD + L-Proline (rxn00929)
  NADPH + 2 H+ + 1-Pyrroline-5-carboxylate => NADP + L-Proline (rxn00931)
Pyrroline-5-carboxylate reductase (EC 1.5.1.2), ProG-like
  NADH + 2 H+ + 1-Pyrroline-5-carboxylate => NAD + L-Proline (rxn00929)
  NADPH + 2 H+ + 1-Pyrroline-5-carboxylate => NADP + L-Proline (rxn00931)
  NADH + 2 H+ + 3-Hydroxy-L-1-pyrroline-5-carboxylate => NAD + trans-4-Hydroxy-L-proline (rxn02356)
  NADPH + 2 H+ + 3-Hydroxy-L-1-pyrroline-5-carboxylate => NADP + trans-4-Hydroxy-L-proline (rxn02358)
Late competence protein ComER, proline oxidase (EC 1.5.1.2)
  NADPH + 2 H+ + 1-Pyrroline-5-carboxylate => NADP + L-Proline (rxn00931)

These steps belong to the SEED subsystem Proline Synthesis.
Class: Amino Acids and Derivatives > Proline and 4-hydroxyproline